Transport systems of one family in the Transporter Classification Database (Putative transport proteins).

Protein: OIQ31113.1

The entry described above is Family 9.B.472 (TC 9.B.472).